A drug group

Class
* Neuropsychiatric agent
* DG01491  Muscarinic cholinergic receptor antagonist

The drug group described above: Hyoscyamine
KEGG drug group DG00053

Members
* D00147  Hyoscyamine (USP)
* D00719  Hyoscyamine sulfate (USP)
* D01648  Hyoscyamine methylbromide (JAN)
* D04479  Hyoscyamine hydrobromide (USP)

Comment
* ATC code: A03BA03
